Disease: Chronic nonspecific multiple ulcers of the small intestine
KEGG disease H01853
Category: Digestive system disease

Chronic nonspecific multiple ulcers of the small intestine (CNSU) are characterized by multiple thin ulcers and concentric stenosis. CNSU predominantly occurs in females and the symptoms, such as general fatigue, edema, and abdominal pain, appear during adolescence. The clinical course of the disease is chronic and intractable with reduced effects of immunosuppressive treatment. Recently, it has been indicated that loss-of-function mutations in the SLCO2A1 gene encoding a prostaglandin transporter cause CNSU.

## Genes
- SLCO2A1 (solute carrier organic anion transporter family member 2A1)

## Classification
- Human diseases in ICD-11 classification > 13 Diseases of the digestive system > Diseases of small intestine > DA94  Noninfectious enteritis or ulcer of small intestine

## Comment
- See also H00457 Primary hypertrophic osteoarthropathy

## Cross-references
- ICD-11: DA94.01

## References
- Umeno J et al. A Hereditary Enteropathy Caused by Mutations in the SLCO2A1 Gene, Encoding a Prostaglandin Transporter. PLoS Genet 11:e1005581 (2015) doi:10.1371/journal.pgen.1005581
- Matsumoto T et al. Chronic nonspecific multiple ulcer of the small intestine segregates in offspring from consanguinity. J Crohns Colitis 5:559-65 (2011) doi:10.1016/j.crohns.2011.05.008
